TRPV1 activates a complicated pathway that converges on NR1 trafficking in remifentanil-induced postoperative hyperalgesia.Notes: Schematic illustration of proposed TRPV1-CaMKII/PKC-NR1 signaling in remifentanil-induced postoperative hyperalgesia
TRPV1 channel contributes to remifentanil-induced postoperative hyperalgesia via regulation of NMDA receptor trafficking in dorsal root ganglion. Chengcheng Song, et al. J Pain Res. 2019;12:667-677. PMC6388729, F7

TRPV1 activates a complicated pathway that converges on NR1 trafficking in remifentanil-induced postoperative hyperalgesia.Notes: Schematic illustration of proposed TRPV1-CaMKII/PKC-NR1 signaling in remifentanil-induced postoperative hyperalgesia. The activation of TRPV1 in RIH causes the cellular calcium influx, increasing CaMKII/PKC activity, which triggers NR1 membrane trafficking, and promoting a large amount of calcium influx, which triggers the release of Glu and transmits to the central neurons in the model of RIH.Abbreviations: CaMKII, calcium/calmodulin-dependent kinase II; Glu, glutamate; NMDA, N-methyl-D-aspartate; NR1, N-methyl-D-aspartate receptor subunit 1; protein kinase C; RIH, remifentanil-induced postoperative hyperalgesia; TRPV1, transient receptor potential vanilloid 1.

Text mining of the figure suggests these Homo sapiens genes: PRKCH, PRKCI, PRKD3, PRKCA, PRKCD, PRKCG, PRKCE, PRKCQ, PRKCB, NDOR1, CAMK2B, TRPV1, PRKCZ
